Glyoxylate Metabolism in an organism that the file does not name
Subsystem of Published model iMA945, a genome-scale metabolic model of an organism that the file does not name. It holds 4 reactions.
The model file names no subsystems; reactions are grouped by the subsystem or pathway that their identifiers have in BiGG, VMH, KEGG or MetaCyc, so a group may be only a fragment of its pathway.

1. glyoxalate carboligase (GLXCL), EC 4.1.1.47
   2 glx + h => 2h3oppan + co2  (cytoplasm)

2. glycerate kinase (GLYCK), EC 2.7.1.31
   atp + glyc-R => 3pg + adp + h  (cytoplasm)

3. Glycolate dehydrogenase (NAD) (GLYCLTDx), EC 1.1.1.26, 1.1.1.29, 1.1.1.79
   glx + h + nadh => glyclt + nad  (cytoplasm)

4. Glycolate dehydrogenase (NADP) (GLYCLTDy), EC 1.1.1.79
   glx + h + nadph => glyclt + nadp  (cytoplasm)